# ALDH7A1, aldehyde dehydrogenase 7 family, member A1 (Homo sapiens)

Lipid-related gene in the LIPID MAPS Proteome Database (LMP000347). Gene ID 501. UniProt P49419.

Synonyms: ATQ1; EPD; PDE
Map Location: 5q31
EC Number: 1.2.1.31
Summary: The protein encoded by this gene is a member of subfamily 7 in the aldehyde dehydrogenase gene family. These enzymes are thought to play a major role in the detoxification of aldehydes generated by alcohol metabolism and lipid peroxidation. This particular member has homology to a previously described protein from the green garden pea, the 26g pea turgor protein. It is also involved in lysine catabolism that is known to occur in the mitochondrial matrix. Recent reports show that this protein is found both in the cytosol and the mitochondria, and the two forms likely arise from the use of alternative translation initiation sites. An additional variant encoding a different isoform has also been found for this gene. Mutations in this gene are associated with pyridoxine-dependent epilepsy. Several related pseudogenes have also been identified. [provided by RefSeq, Jan 2011]
Biophysicochemical Properties: Kinetic parameters: KM=28.5 uM for nonanal ; KM=5.3 uM for trans-2-nonenal ; KM=39.1 uM for hexanal ; KM=17.5 uM for octanal ; KM=41.1 uM for betaine aldehyde ; KM=169 uM for L-2-aminoadipate 6-semialdehyde ; KM=530.2 uM for benzaldehyde ; KM=647.4 uM for propanal ; KM=7374.3 uM for glyceraldehyde ; Vmax=364.9 nmol/min/mg enzyme toward nonanal ; Vmax=34.9 nmol/min/mg enzyme toward trans-2-nonenal ; Vmax=243.3 nmol/min/mg enzyme toward hexanal ; Vmax=72.3 nmol/min/mg enzyme toward octanal ; Vmax=101.4 nmol/min/mg enzyme toward betaine aldehyde ; Vmax=276.2 nmol/min/mg enzyme toward L-2-aminoadipate 6- semialdehyde ; Vmax=125.2 nmol/min/mg enzyme toward benzaldehyde ; Vmax=69.9 nmol/min/mg enzyme toward propanal ; Vmax=174 nmol/min/mg enzyme toward glyceraldehyde ;
Catalytic Activity: (S)-2-amino-6-oxohexanoate + NAD(P)(+) + H(2)O = L-2-aminoadipate + NAD(P)H.
Catalytic Activity: An aldehyde + NAD(+) + H(2)O = a carboxylate + NADH.
Catalytic Activity: Betaine aldehyde + NAD(+) + H(2)O = betaine + NADH.
Disease: Pyridoxine-dependent epilepsy (PDE) [MIM
Function: Multifunctional enzyme mediating important protective effects. Metabolizes betaine aldehyde to betaine, an important cellular osmolyte and methyl donor. Protects cells from oxidative stress by metabolizing a number of lipid peroxidation-derived aldehydes. Involved in lysine catabolism.
Pathway: Amine and polyamine biosynthesis; betaine biosynthesis via choline pathway; betaine from betaine aldehyde: step 1/1.
Similarity: Belongs to the aldehyde dehydrogenase family.
Subcellular Location: Isoform 2: Cytoplasm, cytosol.
Subcellular Location: Mitochondrion . Nucleus .
Subunit: Homotetramer.
Tissue Specificity: Abundant in hepatoma cells and fetal cochlea, ovary, eye, heart, adrenal gland, liver and kidney. Low levels present in adult peripheral blood leukocytes and fetal brain, thymus, spleen, skeletal muscle, lung and tongue.
KEGG pathways: Biosynthesis of amino acids; Glycine, serine and threonine metabolism; Glycolysis / Gluconeogenesis
GO function: L-aminoadipate-semialdehyde dehydrogenase activity (EXP); aldehyde dehydrogenase (NAD) activity (ISS); betaine-aldehyde dehydrogenase activity (IEA)
GO process: cellular aldehyde metabolic process (ISS); cellular nitrogen compound metabolic process (TAS); glycine betaine biosynthetic process from choline (IEA); lysine catabolic process (TAS); sensory perception of sound (TAS); small molecule metabolic process (TAS)
GO component: cytoplasm (IDA); extracellular vesicular exosome (IDA); mitochondrial matrix (TAS); mitochondrion (IDA); nucleus (IEA)
Domains: Aldehyde dehydrogenase N-terminal domain; Aldehyde dehydrogenase domain; Aldehyde dehydrogenase, C-terminal; Aldehyde dehydrogenase, glutamic acid active site; Aldehyde/histidinol dehydrogenase